Possible Homo sapiens genes, matched automatically to the figure's text: CD27, CD4, GC

Caption: Dysfunctional humoral response during visceral leishmaniasis. The picture summarizes the sequence of events that lead to a suboptimal humoral response during visceral leishmaniasis, based primarily on data from our recent study in non-human primates compounded with evidence from additional studies. (1) Shortly after parasite inoculation, B cells are activated in a non-specific manner by soluble parasite products that act as B cell mitogens as well as by inflammatory mediators generated during the response to infection. (2) As a result, B cells with the atypical CD21− CD27− phenotype expand and eventually give rise to plasmablasts that produce copious amounts of immunoglobulin leading to the occurrence of hypergammaglobulinemia. (3) Some B cells appear to be activated in a specific manner via their BCR and follow the follicular pathway where they engage in cognate interactions with pre-Tfh cells. (4) If these interactions are productive, both cell types proceed to form a germinal center where Tfh cells promote affinity maturation of B cell for their specific antigen and direct the selection of the B cells clones with the highest affinity. B cells then exit the germinal center as high-affinity CD27+ memory B cells and plasma cells that produce antibodies with high affinity for the parasite. (5) However, the germinal center response is not sustained during the chronic phase of infection accompanying the decreasing numbers of Tfh cells. A strong Th1-polarizing environment is established in the spleen during VL, with high levels of expression of T-bet in CD4 T cells. Given that T-bet and the Tfh master transcription factor, Bcl-6, mutually repress each other’s expression, it is reasonable to speculate that the inflammatory environment during VL is unfavourable for the sustained differentiation of Tfh cells
Paper: Regulation of immunity during visceral Leishmania infection. Vasco Rodrigues, et al. Parasit Vectors. 2016;9:118. PMC4774109, Fig. 2
Pathway figure: Dysfunctional humoral response during visceral leishmaniasis
